Curated chemical-gene interactions, Comparative Toxicogenomics Database
Organism: Homo sapiens

The compound results in increased phosphorylation of protein:
- MARCKS (PMID 9523737)

The compound results in decreased activity of protein:
- SLC22A9 (PMID 17341544)

Interactions in context:
- 1-Butanol inhibits the reaction [[the compound co-treated with Ionomycin] results in increased expression of IL2 protein] (PMID 18423386)
- tert-Butyl Alcohol inhibits the reaction [[the compound co-treated with Ionomycin] results in increased expression of IL2 protein] (PMID 18423386)
- U 0126 inhibits the reaction [[the compound co-treated with Ionomycin] results in increased expression of IL2 protein] (PMID 18423386)
- the compound inhibits the reaction [KCNA10 protein results in increased transport of Potassium] (PMID 10836990)
- the compound inhibits the reaction [KCNK9 protein results in increased transport of Potassium] (PMID 11431495)
- 1-Butanol inhibits the reaction [[the compound co-treated with Ionomycin] results in increased phosphorylation of and results in increased activity of MAPK1 protein] (PMID 18423386)
- U 0126 inhibits the reaction [[the compound co-treated with Ionomycin] results in increased phosphorylation of and results in increased activity of MAPK3 protein] (PMID 18423386)
- the compound inhibits the reaction [Tamoxifen inhibits the reaction [TRPV6 protein results in increased uptake of Calcium]] (PMID 19996302)

Compound: 4-O-methyl-12-O-tetradecanoylphorbol 13-acetate (MeSH C020922)
